# peptidyl-prolyl cis-trans isomerase-like 6
KEGG ortholog K12739
Symbol: PPIL6
EC: 5.2.1.8

[Functional classification]
  KEGG Orthology (KO) > Brite Hierarchies > Protein families: genetic information processing > Chaperones and folding catalysts
  KEGG Orthology (KO) > Brite Hierarchies > Protein families: signaling and cellular processes > Cilium and associated proteins
  Enzymes > 5. Isomerases > 5.2  cis-trans-Isomerases > 5.2.1  cis-trans Isomerases (only sub-subclass identified to date) > 5.2.1.8  peptidylprolyl isomerase
  Chaperones and folding catalysts > Protein folding catalysts > Peptidyl prolyl isomerase > Cyclophilin
  Cilium and associated proteins > Motile cilia and associated proteins > Radial spoke

[Genes in model organisms]
  Homo sapiens (human): PPIL6
  Mus musculus (house mouse): Ppil6
  Rattus norvegicus (rat): Ppil6
  Danio rerio (zebrafish): ppil6

[Cross-references]
  GO: 0003755

[References]
  Davis TL et al. Structural and biochemical characterization of the human cyclophilin family of peptidyl-prolyl isomerases. PLoS Biol 8:e1000439 (2010) PMID:20676357
